Equation: (E)-4-coumaroyl-CoA + 3 malonyl-CoA + 3 H(+) = 2',4,4',6'-tetrahydroxychalcone + 3 CO2 + 4 CoA
Left side:
- (E)-4-coumaroyl-CoA [trans-4-coumaroyl-CoA(4−)]: CHEBI:85008; formula C30H38N7O18P3S, charge -4; SMILES CC(C)(COP(=O)([O-])OP(=O)([O-])OC[C@H]1O[C@@H](n2cnc3c(N)ncnc32)[C@H](O)[C@@H]1OP(=O)([O-])[O-])[C@@H](O)C(=O)NCCC(=O)NCCSC(=O)/C=C/c1ccc(O)cc1
- 3 x malonyl-CoA [malonyl-CoA(5−)]: CHEBI:57384; formula C24H33N7O19P3S, charge -5; SMILES CC(C)(COP(=O)([O-])OP(=O)([O-])OC[C@H]1O[C@@H](n2cnc3c(N)ncnc32)[C@H](O)[C@@H]1OP(=O)([O-])[O-])[C@@H](O)C(=O)NCCC(=O)NCCSC(=O)CC(=O)[O-]
- 3 x H(+) [hydron]: CHEBI:15378; formula H, charge 1; SMILES [H+]
Right side:
- 2',4,4',6'-tetrahydroxychalcone: CHEBI:15413; formula C15H12O5, charge 0; SMILES O=C(/C=C/c1ccc(O)cc1)c1c(O)cc(O)cc1O
- 3 x CO2 [carbon dioxide]: CHEBI:16526; formula CO2, charge 0; SMILES O=C=O
- 4 x CoA [coenzyme A(4−)]: CHEBI:57287; formula C21H32N7O16P3S, charge -4; SMILES CC(C)(COP(=O)([O-])OP(=O)([O-])OC[C@H]1O[C@@H](n2cnc3c(N)ncnc32)[C@H](O)[C@@H]1OP(=O)([O-])[O-])[C@@H](O)C(=O)NCCC(=O)NCCS
Reaction SMILES (left to right): CC(C)(COP(=O)([O-])OP(=O)([O-])OC[C@H]1O[C@@H](N2C=NC3=C2N=CN=C3N)[C@H](O)[C@@H]1OP(=O)([O-])[O-])[C@@H](O)C(=O)NCCC(=O)NCCSC(=O)/C=C/C1=CC=C(O)C=C1.CC(C)(COP(=O)([O-])OP(=O)([O-])OC[C@H]1O[C@@H](N2C=NC3=C2N=CN=C3N)[C@H](O)[C@@H]1OP(=O)([O-])[O-])[C@@H](O)C(=O)NCCC(=O)NCCSC(=O)CC(=O)[O-].CC(C)(COP(=O)([O-])OP(=O)([O-])OC[C@H]1O[C@@H](N2C=NC3=C2N=CN=C3N)[C@H](O)[C@@H]1OP(=O)([O-])[O-])[C@@H](O)C(=O)NCCC(=O)NCCSC(=O)CC(=O)[O-].CC(C)(COP(=O)([O-])OP(=O)([O-])OC[C@H]1O[C@@H](N2C=NC3=C2N=CN=C3N)[C@H](O)[C@@H]1OP(=O)([O-])[O-])[C@@H](O)C(=O)NCCC(=O)NCCSC(=O)CC(=O)[O-].[H+].[H+].[H+]>>O=C(/C=C/C1=CC=C(O)C=C1)C1=C(O)C=C(O)C=C1O.O=C=O.O=C=O.O=C=O.CC(C)(COP(=O)([O-])OP(=O)([O-])OC[C@H]1O[C@@H](N2C=NC3=C2N=CN=C3N)[C@H](O)[C@@H]1OP(=O)([O-])[O-])[C@@H](O)C(=O)NCCC(=O)NCCS.CC(C)(COP(=O)([O-])OP(=O)([O-])OC[C@H]1O[C@@H](N2C=NC3=C2N=CN=C3N)[C@H](O)[C@@H]1OP(=O)([O-])[O-])[C@@H](O)C(=O)NCCC(=O)NCCS.CC(C)(COP(=O)([O-])OP(=O)([O-])OC[C@H]1O[C@@H](N2C=NC3=C2N=CN=C3N)[C@H](O)[C@@H]1OP(=O)([O-])[O-])[C@@H](O)C(=O)NCCC(=O)NCCS.CC(C)(COP(=O)([O-])OP(=O)([O-])OC[C@H]1O[C@@H](N2C=NC3=C2N=CN=C3N)[C@H](O)[C@@H]1OP(=O)([O-])[O-])[C@@H](O)C(=O)NCCC(=O)NCCS
Status: approved, chemically balanced.

Enzymes curated in Swiss-Prot (140 proteins, 63 organisms):
- Cannabis sativa (Hemp) (Marijuana): CHS (Q8RVK9; experimental; PMID:15120113, PMID:19581347)
- Dictyostelium discoideum (Social amoeba): StlB (Q54FI3; physiological direction left-to-right; experimental; PMID:16906151); stlA (Q55E72)
- Humulus lupulus (European hop): chs_H1-1539 (A0AMG7; by sequence model); chs_H1-132 (A0AMG8; by sequence model); chs_H1-211 (A0AMG9; by sequence model); VPS (O80400; physiological direction left-to-right; experimental; PMID:15170123); chs_H1 (Q9FEY5; physiological direction left-to-right; experimental; PMID:29760092)
- Hypericum androsaemum (Tutsan): (Q9FUB7; experimental; PMID:12795704)
- Rhododendron dauricum (Azalea daurica): CHS (A0A2Z5QL08; physiological direction left-to-right; experimental; PMID:27729920)
- Rubus idaeus (Raspberry): PKS4 (B0LDU5; experimental; PMID:12226219, PMID:18068110); PKS5 (B0LDU6; experimental; PMID:18068110); PKS3 (Q9AU09; experimental; PMID:11437245); PKS1 (Q9AU11; experimental; PMID:11437245)
- Antirrhinum majus (Garden snapdragon): CHS (P06515; by sequence model)
- Arabidopsis thaliana (Mouse-ear cress): CHS (P13114; by sequence model)
- Arabis alpina (Alpine rock-cress): CHS (Q9SEP4; by sequence model)
- Bacillus subtilis (strain 168): bcsA (P54157; by sequence model)
- Betula pendula (European white birch) (Betula verrucosa): CHS (P51075; by sequence model)
- Bromheadia finlaysoniana (Orchid): CHS3 (O23729; by sequence model); CHS4 (O23730; by sequence model); CHS8 (O23731; by sequence model)
- Callistephus chinensis (China aster) (Callistemma chinense): CHS (P48385; by sequence model)
- Camellia sinensis (Tea plant) (Thea sinensis): CHS1 (P48386; by sequence model); CHS2 (P48387; by sequence model); CHS3 (P48388; by sequence model)
- Cardamine amara (Large bitter-cress): CHS (Q9SEP2; by sequence model)
- Casuarina glauca (Swamp oak): CHS1 (Q9ZRR8; by sequence model)
- Catharanthus roseus (Madagascar periwinkle) (Vinca rosea): CHS (Q9ZRS4; by sequence model)
- Chrysosplenium americanum (American golden saxifrage): CHS (O04220; by sequence model)
- Cicer arietinum (Chickpea) (Garbanzo): CHS1 (Q9SML4; by sequence model)
- Citrus sinensis (Sweet orange) (Citrus aurantium var. sinensis): CHS2 (Q9XJ57; by sequence model); CHS1 (Q9XJ58; by sequence model)
- Daucus carota (Wild carrot): CHS9 (Q9SB26; by sequence model); CHS2 (Q9ZS40; by sequence model); CHS1 (Q9ZS41; by sequence model)
- Dianthus caryophyllus (Carnation) (Clove pink): CHS (P48389; by sequence model)
- Dianthus monspessulanus: CHS (Q9LKP7; by sequence model)
- Equisetum arvense (Field horsetail) (Common horsetail): CHS (Q9MBB1; by sequence model)
- Fragaria ananassa (Strawberry) (Fragaria chiloensis x Fragaria virginiana): (P51076; by sequence model)
- Gerbera hybrida (Daisy): CHS1 (P48390; by sequence model); CHS3 (P48392; by sequence model)
- Glycine max (Soybean) (Glycine hispida): CHS2 (P17957; by sequence model); CHS3 (P19168; by sequence model); CHS1 (P24826; by sequence model); CHS6 (P30080; by sequence model); CHS7 (P30081; by sequence model); CHS5 (P48406; by sequence model)
- Hordeum vulgare (Barley): CHS1 (P26018; by sequence model); CHS2 (Q96562; by sequence model)
- Hydrangea macrophylla (Bigleaf hydrangea) (Viburnum macrophyllum): CHS (O82144; by sequence model)
- Ipomoea batatas (Sweet potato) (Convolvulus batatas): CHS-LF1 (Q9MB33; by sequence model); CHS-DIV (Q9MB36; by sequence model); CHS-DIII (Q9MB37; by sequence model); CHS-DII (Q9MB38; by sequence model); CHS-LF4 (Q9MB39; by sequence model); CHS-LF3 (Q9MB40; by sequence model); CHS-LF2 (Q9MB41; by sequence model)
- Ipomoea cordatotriloba (Tievine): CHSA (P48393; by sequence model); CHSB (P48394; by sequence model)
- Ipomoea nil (Japanese morning glory) (Pharbitis nil): CHSD (O22045; by sequence model); CHSE (O22046; by sequence model); CHSA (P48395; by sequence model); CHSB (P48396; by sequence model)
- Ipomoea platensis (Morning glory): CHSA (P48400; by sequence model)
- Ipomoea purpurea (Common morning glory) (Pharbitis purpurea): CHSE (O22047; by sequence model); CHSA (P48397; by sequence model); CHSB (P48398; by sequence model); CHSC (P48399; by sequence model)
- Ipomoea trifida (Morning glory): CHSA (P48401; by sequence model); CHSB (P48402; by sequence model)
- Ipomoea triloba (Trilobed morning glory): CHSA (P48403; by sequence model); CHSB (P48404; by sequence model)
- Malus domestica (Apple) (Pyrus malus): CHS (P30078; by sequence model)
- Matthiola incana (Common stock) (Cheiranthus incanus): CHS (P17818; by sequence model)
- Medicago sativa (Alfalfa): CHS1 (P30073; by sequence model); CHS2 (P30074; by sequence model); CHS4 (P30075; by sequence model); CHS8 (P30076; by sequence model); CHS9 (P30077; by sequence model); CHS4-1 (P51077; by sequence model); CHS4-2 (P51078; by sequence model); CHS6-4 (P51079; by sequence model); CHSII (P51080; by sequence model)
- Onobrychis viciifolia (Common sainfoin): CHS (O22586; by sequence model)
- Oryza sativa subsp. indica (Rice): CHS1 (A2ZEX7; by sequence model)
- Oryza sativa subsp. japonica (Rice): CHS1 (Q2R3A1; by sequence model); CHS2 (Q8H4L3; by sequence model)
- Perilla frutescens (Beefsteak mint) (Perilla ocymoides): CHS (O04111; by sequence model)
- Persea americana (Avocado): CHS (Q9ZU06; by sequence model)
- Petroselinum crispum (Parsley) (Petroselinum hortense): CHS (P16107; by sequence model)
- Petunia hybrida (Petunia): CHSA (P08894; by sequence model); CHSB (P22924; by sequence model); CHSD (P22925; by sequence model); CHSF (P22926; by sequence model); CHSG (P22927; by sequence model); CHSJ (P22928; by sequence model)
- Phaseolus vulgaris (Kidney bean) (French bean): CHS17 (P49440; by sequence model)
- Picea mariana (Black spruce) (Abies mariana): CSF7 (Q9M5M0; by sequence model)
- Pinus strobus (Eastern white pine): CHS (O65872; by sequence model)
- Pinus sylvestris (Scotch pine): CHS (P30079; by sequence model)
- Pisum sativum (Garden pea) (Lathyrus oleraceus): CHS4 (O23882; by sequence model); CHS3 (O23883; by sequence model); CHS5 (O23884; by sequence model); CHS-1A (P51081; by sequence model); CHS-1B (P51082; by sequence model); CHS1 (Q01286; by sequence model); CHS2 (Q01287; by sequence model); CHS6 (Q01288; by sequence model)
- Pueraria montana var. lobata (Kudzu vine) (Pueraria lobata): CHS (P23569; by sequence model)
- Raphanus sativus (Radish) (Raphanus raphanistrum var. sativus): CHS (O22652; by sequence model)
- Ruta graveolens (Common rue): CHS3 (Q9FSB7; by sequence model); CHS2 (Q9FSB8; by sequence model); CHS1 (Q9FSB9; by sequence model)
- Secale cereale (Rye): CHS1 (P53414; by sequence model); CHS2 (P53415; by sequence model)
- Sinapis alba (White mustard) (Brassica hirta): CHS1 (P13416; by sequence model); CHS3 (P13417; by sequence model)
- Solanum lycopersicum (Tomato) (Lycopersicon esculentum): CHS1 (P23418; by sequence model); CHS2 (P23419; by sequence model)
- Solanum tuberosum (Potato): CHS1A (Q41436; by sequence model); CHS1B (Q43163; by sequence model); CHS2 (Q43188; by sequence model)
- Sorghum bicolor (Sorghum) (Sorghum vulgare): CHS6 (Q9SBL3; by sequence model); CHS5 (Q9SBL4; by sequence model); CHS4 (Q9SBL5; by sequence model); CHS3 (Q9SBL6; by sequence model); CHS2 (Q9SBL7; by sequence model); CHS7 (Q9XGX1; by sequence model); CHS1 (Q9XGX2; by sequence model)
- Trifolium subterraneum (Subterranean clover): CHS1 (P51083; by sequence model); CHS2 (P51084; by sequence model); CHS3 (P51085; by sequence model); CHS4 (P51086; by sequence model); CHS5 (P51087; by sequence model); CHS6 (P51088; by sequence model)
- Vigna unguiculata (Cowpea): CHS (P51089; by sequence model)
- Vitis vinifera (Grape): CHS (P51090; by sequence model)
- Zea mays (Maize): WHP1 (P24824; by sequence model); C2 (P24825; by sequence model)

Literature: PMID:38474023, PMID:3355160, PMID:7436427, PMID:28482241, PMID:11959984, PMID:10653632, PMID:11732902

Enzyme classification: EC 2.3.1.156, phloroisovalerophenone synthase; EC 2.3.1.74, chalcone synthase
Gene Ontology function: GO:0016210 naringenin-chalcone synthase activity
Cross-references: MetaCyc NARINGENIN-CHALCONE-SYNTHASE-RXN; KEGG R01613
Rhea entry RHEA:11128.
